Nanog: innate immunity interactions
Curated in InnateDB. Organism: Mus musculus.

- Zfp322a interacts with Nanog (physical association; Nanog dna). chromatin immunoprecipitation assay, embryonic stem cell line, PMID 24552459